Equation: acetoacetyl-CoA + H2O = acetoacetate + CoA + H(+)
Left side:
- acetoacetyl-CoA [acetoacetyl-CoA(4−)]: CHEBI:57286; formula C25H36N7O18P3S, charge -4; SMILES CC(=O)CC(=O)SCCNC(=O)CCNC(=O)[C@H](O)C(C)(C)COP(=O)([O-])OP(=O)([O-])OC[C@H]1O[C@@H](n2cnc3c(N)ncnc32)[C@H](O)[C@@H]1OP(=O)([O-])[O-]
- H2O [water]: CHEBI:15377; formula H2O, charge 0; SMILES O
Right side:
- acetoacetate: CHEBI:13705; formula C4H5O3, charge -1; SMILES CC(=O)CC(=O)[O-]
- CoA [coenzyme A(4−)]: CHEBI:57287; formula C21H32N7O16P3S, charge -4; SMILES CC(C)(COP(=O)([O-])OP(=O)([O-])OC[C@H]1O[C@@H](n2cnc3c(N)ncnc32)[C@H](O)[C@@H]1OP(=O)([O-])[O-])[C@@H](O)C(=O)NCCC(=O)NCCS
- H(+) [hydron]: CHEBI:15378; formula H, charge 1; SMILES [H+]
Reaction SMILES (left to right): CC(=O)CC(=O)SCCNC(=O)CCNC(=O)[C@H](O)C(C)(C)COP(=O)([O-])OP(=O)([O-])OC[C@H]1O[C@@H](N2C=NC3=C2N=CN=C3N)[C@H](O)[C@@H]1OP(=O)([O-])[O-].[H]O[H]>>CC(=O)CC(=O)[O-].CC(C)(COP(=O)([O-])OP(=O)([O-])OC[C@H]1O[C@@H](N2C=NC3=C2N=CN=C3N)[C@H](O)[C@@H]1OP(=O)([O-])[O-])[C@@H](O)C(=O)NCCC(=O)NCCS.[H+]
Status: approved, chemically balanced.
Specific form of: an acyl-CoA + H2O = a carboxylate + CoA + H(+) (RHEA:70423)

Enzymes curated in Swiss-Prot (3 proteins, 3 organisms):
- Mus musculus (Mouse): Acot8 (P58137; physiological direction left-to-right; experimental; PMID:11673457)
- Homo sapiens (Human): ACOT8 (O14734; physiological direction left-to-right; by similarity)
- Rattus norvegicus (Rat): Acot8 (Q8VHK0; physiological direction left-to-right; by similarity)

Literature: PMID:11673457, PMID:13818236, PMID:6131897

Enzyme classification: EC 3.1.2.11, acetoacetyl-CoA hydrolase
Gene Ontology function: GO:0047603 acetoacetyl-CoA hydrolase activity
Cross-references: MetaCyc ACETOACETYL-COA-HYDROLASE-RXN; KEGG R01358
Rhea entry RHEA:15673.
